Organism: Pseudomonas aeruginosa PAO1
Source: PAMDB

Proteins:
conserved hypothetical protein (PA3088); NAD(P) transhydrogenase subunit beta (pntB, PA0196); putative NAD(P) transhydrogenase, subunit alpha part 1 (pntAA, PA0195)

Metabolites:
NADH; NADPH; ATP; NAD+; H+; NADP+; ADP

Pathway: NAD phosphorylation and dephosphorylation II (NADPHOS-DEPHOS-PWY-1)